Polyamines
Rattus norvegicus, Comparative Toxicogenomics Database, MeSH D011073

Polyamines deficiency results in increased stability of mRNA:
- Jund (PMID 20805360)

Interactions in context:
- [ODC1 protein results in increased chemical synthesis of Polyamines] inhibits the reaction [ELAVL1 protein binds to JUND 3' UTR] (PMID 20805360)
- [[Ornithine Decarboxylase Inhibitors results in decreased activity of ODC1 protein] which results in decreased chemical synthesis of Polyamines] promotes the reaction [ELAVL1 protein binds to JUND 3' UTR] (PMID 20805360)
- [[Ornithine Decarboxylase Inhibitors results in decreased activity of ODC1 protein] which results in decreased chemical synthesis of Polyamines] which affects the localization of ELAVL1 protein (PMID 20805360)
- Polyamines deficiency promotes the reaction [ELAVL1 protein binds to JUND 3' UTR] (PMID 20805360)
- [ODC1 protein results in increased chemical synthesis of Polyamines] promotes the reaction [HNRNPD protein binds to JUND 3' UTR] (PMID 20805360)
- [[Ornithine Decarboxylase Inhibitors results in decreased activity of ODC1 protein] which results in decreased chemical synthesis of Polyamines] inhibits the reaction [HNRNPD protein binds to JUND 3' UTR] (PMID 20805360)
- Polyamines deficiency inhibits the reaction [HNRNPD protein binds to JUND 3' UTR] (PMID 20805360)
- [ODC1 protein results in increased chemical synthesis of Polyamines] which results in decreased expression of JUND protein (PMID 20805360)
- [ODC1 protein results in increased chemical synthesis of Polyamines] which results in decreased stability of JUND mRNA (PMID 20805360)
- [[Ornithine Decarboxylase Inhibitors results in decreased activity of ODC1 protein] which results in decreased chemical synthesis of Polyamines] which results in increased expression of JUND protein (PMID 20805360)
- [[Ornithine Decarboxylase Inhibitors results in decreased activity of ODC1 protein] which results in decreased chemical synthesis of Polyamines] which results in increased stability of JUND mRNA (PMID 20805360)
- ODC1 protein results in increased chemical synthesis of Polyamines (PMID 20805360)
- [ODC1 protein results in increased chemical synthesis of Polyamines] which results in increased abundance of Putrescine (PMID 20805360)
- [ODC1 protein results in increased chemical synthesis of Polyamines] which results in increased abundance of Spermidine (PMID 20805360)
- [ODC1 protein results in increased chemical synthesis of Polyamines] which results in increased abundance of Spermine (PMID 20805360)
- [Ornithine Decarboxylase Inhibitors results in decreased activity of ODC1 protein] which results in decreased chemical synthesis of Polyamines (PMID 20805360)
- [[Ornithine Decarboxylase Inhibitors results in decreased activity of ODC1 protein] which results in decreased chemical synthesis of Polyamines] which results in decreased abundance of Putrescine (PMID 20805360)
- [[Ornithine Decarboxylase Inhibitors results in decreased activity of ODC1 protein] which results in decreased chemical synthesis of Polyamines] which results in decreased abundance of Spermidine (PMID 20805360)
- [[Ornithine Decarboxylase Inhibitors results in decreased activity of ODC1 protein] which results in decreased chemical synthesis of Polyamines] which results in decreased abundance of Spermine (PMID 20805360)
- [Eflornithine results in decreased abundance of Polyamines] which results in decreased expression of and results in decreased activity of PLCG1 protein (PMID 16973916)
- [[Eflornithine results in decreased abundance of Polyamines] which results in decreased expression of and results in decreased activity of PLCG1 protein] which results in decreased abundance of Inositol 1,4,5-Trisphosphate (PMID 16973916)
- [Eflornithine results in decreased abundance of Polyamines] which results in decreased expression of PLCG1 mRNA (PMID 16973916)

Effects on cell and tissue processes:
- [Eflornithine results in decreased abundance of Polyamines] which affects cellular calcium ion homeostasis, in Epithelial Cells, Cell Line (PMID 16973916)
- [Eflornithine results in decreased abundance of Polyamines] which results in increased negative regulation of epithelial cell migration, in Epithelial Cells, Cell Line (PMID 16973916)
- [Polyamines results in increased expression of PLCG1 protein] which results in increased positive regulation of epithelial cell migration, in Epithelial Cells, Cell Line (PMID 16973916)
